FZD2: pathway-derived functional interactions
Reactome functional interaction network. Organism: Homo sapiens.

- FZD2 acts on [activation, catalysis] CTNNB1.
- FZD2 acts on [activation] AMER1, APC, CSNK1A1, MAPK10, MAPK8, MAPK9, RAC1, YES1.
- FZD2 acts on [catalysis, same complex, shared input] DVL1, DVL2, DVL3.
- FZD2 is acted on by [activation] AP2A1, AP2A2, AP2B1, AP2M1, AP2S1, ARRB2, CLTC.
- FZD2 is acted on by [catalysis] CSNK1G2.
- FZD2 is acted on by [expression control] CEBPB, CTCF, EP300, FOSL2, FOXA1, FOXA2, HDAC2, HNF4A, RXRA, SP1, TCF7L2, USF1.
- FZD2 is functionally linked, without direction, to [same complex, same reaction, shared input] AXIN1, GSK3B.
- FZD2 is functionally linked, without direction, to [same complex, shared input] FLNA, GNAO1, GNAT2, GNB1, GNG2, LRP5, ROR2, WNT1, WNT10A, WNT10B, WNT11, WNT16, WNT2, WNT2B, WNT3, WNT5B, WNT6, WNT7A, WNT7B, WNT8A, WNT8B, WNT9B.
- FZD2 is functionally linked, without direction, to [same reaction] PRKCZ.
- FZD2 is inhibited by (-) [inhibition, same complex, shared input] LRP6, WNT3A, WNT4, WNT5A, WNT9A.
- FZD2 is inhibited by (-) [inhibition] DKK1, KREMEN2, SFRP1, SFRP2, SOST, WIF1.